Pathway: CTP biosynthesis via de novo pathway
Organism: Chlamydia abortus (strain DSM 27085 / S26/3) (Chlamydophila abortus)

Class: Pyrimidine metabolism

Sub-pathway: UDP from UMP (UMPK route)
Step 1 of 1: Uridylate kinase, gene pyrH (CAB045), UniProt Q5L765, EC 2.7.4.22
  UMP + ATP = UDP + ADP [RHEA:24400]
  Regulation: Inhibited by UTP.
  Location: Cytoplasm
  Function: Catalyzes the reversible phosphorylation of UMP to UDP.
  Evidence for the pathway: by sequence model

Sub-pathway: CTP from UDP
Step 2 of 2: CTP synthase, gene pyrG (CAB570), UniProt Q5L5S1, EC 6.3.4.2
  UTP + L-glutamine + ATP + H2O = CTP + L-glutamate + ADP + phosphate + 2 H(+) [RHEA:26426]
  L-glutamine + H2O = L-glutamate + NH4(+) [RHEA:15889]
  UTP + NH4(+) + ATP = CTP + ADP + phosphate + 2 H(+) [RHEA:16597]
  Regulation: Allosterically activated by GTP, when glutamine is the substrate; GTP has no effect on the reaction when ammonia is the substrate. The allosteric effector GTP functions by stabilizing the protein conformation that binds the tetrahedral intermediate(s) formed during glutamine hydrolysis. Inhibited by the product CTP, via allosteric rather than competitive inhibition.
  Function: Catalyzes the ATP-dependent amination of UTP to CTP with either L-glutamine or ammonia as the source of nitrogen. Regulates intracellular CTP levels through interactions with the four ribonucleotide triphosphates.
  Evidence for the pathway: by sequence model
